Pathway: 4-amino-4-deoxy-beta-L-arabinose-lipid A biosynthesis
Organism: Klebsiella pneumoniae subsp. pneumoniae (strain ATCC 700721 / MGH 78578)

Class: Lipopolysaccharide metabolism

Member: Undecaprenyl phosphate-alpha-4-amino-4-deoxy-L-arabinose arabinosyl transferase, gene arnT (KPN78578_38060), UniProt A6TF96, EC 2.4.2.43
  4-amino-4-deoxy-alpha-L-arabinopyranosyl di-trans,octa-cis-undecaprenyl phosphate + lipid IVA = lipid IIA + di-trans,octa-cis-undecaprenyl phosphate.
  Location: Cell inner membrane; Multi-pass membrane protein
  Function: Catalyzes the transfer of the L-Ara4N moiety of the glycolipid undecaprenyl phosphate-alpha-L-Ara4N to lipid A. The modified arabinose is attached to lipid A and is required for resistance to polymyxin and cationic antimicrobial peptides.
  Evidence for the pathway: by sequence model
